Organism: Mus musculus
Source: CORUM
Purification: anti bait coimmunoprecipitation
Reference: PMID 10608804

Subunits (3):
- Rapgef1 (Rap guanine nucleotide exchange factor (GEF) 1): Guanine nucleotide exchange factor
- Cbl (Cbl proto-oncogene): E3 ubiquitin-protein ligase CBL
- Crkl (Crk like proto-oncogene, adaptor protein): Crk-like protein

Complex: Cbl-Crkl-Rapgef1 complex
The complex may be involved in migration signaling.
Functions: integrin-mediated signaling pathway; cell migration
Disease: Crkl is one of the major tyrosine phosphoproteins detected in cells from patients with chronic myelogenous leukemia.
